# High-throughput cluster 325
Organism: Saccharomyces cerevisiae S288C
Source: YHTP2008, clusters from affinity purification and mass spectrometry

Subunits:
- PMR1
- PSD1